Curated chemical-gene interactions, Comparative Toxicogenomics Database (part 1 of 2)
Organism: Homo sapiens

The compound results in decreased activity of protein:
- CYP1B1 (PMID 33814510)

The compound results in increased activity of protein:
- TRPC5 (PMID 21984481)

Interactions in context:
- [the compound co-treated with Magnetite Nanoparticles] results in increased expression of ABCB1 mRNA (PMID 26378955)
- ABCC2 results in increased transport of the compound metabolite (PMID 19063911)
- [the compound co-treated with Magnetite Nanoparticles] results in increased expression of ABCE1 mRNA (PMID 26378955)
- [the compound co-treated with Magnetite Nanoparticles] results in decreased expression of ABCG1 mRNA (PMID 26378955)
- [the compound co-treated with Magnetite Nanoparticles] results in decreased expression of ABLIM1 mRNA (PMID 26378955)
- [the compound co-treated with Magnetite Nanoparticles] results in decreased expression of ACTC1 mRNA (PMID 26378955)
- [the compound co-treated with Magnetite Nanoparticles] results in increased expression of ACTG2 mRNA (PMID 26378955)
- [the compound co-treated with Magnetite Nanoparticles] results in increased expression of ADAM28 mRNA (PMID 26378955)
- [the compound co-treated with Magnetite Nanoparticles] results in decreased expression of ADAMTS5 mRNA (PMID 26378955)
- [the compound co-treated with Magnetite Nanoparticles] results in decreased expression of AGT mRNA (PMID 26378955)
- [the compound co-treated with Magnetite Nanoparticles] results in increased expression of AKTIP mRNA (PMID 26378955)
- [the compound co-treated with Magnetite Nanoparticles] results in increased expression of ALPG mRNA (PMID 26378955)
- [the compound co-treated with Magnetite Nanoparticles] results in increased expression of ANKMY1 mRNA (PMID 26378955)
- [the compound co-treated with Magnetite Nanoparticles] results in decreased expression of AOX1 mRNA (PMID 26378955)
- [the compound co-treated with Magnetite Nanoparticles] results in decreased expression of APOC2 mRNA (PMID 26378955)
- [the compound co-treated with Magnetite Nanoparticles] results in decreased expression of ARG2 mRNA (PMID 26378955)
- [the compound co-treated with Magnetite Nanoparticles] results in increased expression of ASPH mRNA (PMID 26378955)
- [the compound co-treated with Magnetite Nanoparticles] results in increased expression of ATP13A3 mRNA (PMID 26378955)
- [the compound co-treated with Magnetite Nanoparticles] results in increased expression of ATRX mRNA (PMID 26378955)
- [the compound co-treated with Magnetite Nanoparticles] results in decreased expression of BCL2L11 mRNA (PMID 26378955)
- [the compound co-treated with Magnetite Nanoparticles] results in decreased expression of BCO2 mRNA (PMID 26378955)
- [the compound co-treated with Magnetite Nanoparticles] results in increased expression of BIRC3 mRNA (PMID 26378955)
- [the compound co-treated with Magnetite Nanoparticles] results in increased expression of BRCA2 mRNA (PMID 26378955)
- [the compound co-treated with Magnetite Nanoparticles] results in increased expression of CACNA1A mRNA (PMID 26378955)
- [the compound co-treated with Magnetite Nanoparticles] results in decreased expression of CAPN3 mRNA (PMID 26378955)
- [the compound co-treated with Magnetite Nanoparticles] results in decreased expression of CASP1 mRNA (PMID 26378955)
- [the compound co-treated with Magnetite Nanoparticles] results in decreased expression of CASP4 mRNA (PMID 26378955)
- [the compound co-treated with Magnetite Nanoparticles] results in increased expression of CCL2 mRNA (PMID 26378955)
- [the compound co-treated with Magnetite Nanoparticles] results in increased expression of CCL4 mRNA (PMID 26378955)
- [the compound co-treated with Magnetite Nanoparticles] results in increased expression of CCL5 mRNA (PMID 26378955)
- [the compound co-treated with Magnetite Nanoparticles] results in decreased expression of CCN1 mRNA (PMID 26378955)
- [the compound co-treated with Magnetite Nanoparticles] results in decreased expression of CCN2 mRNA (PMID 26378955)
- [the compound co-treated with Magnetite Nanoparticles] results in increased expression of CD209 mRNA (PMID 26378955)
- [the compound co-treated with Magnetite Nanoparticles] results in increased expression of CD36 mRNA (PMID 26378955)
- [the compound co-treated with Magnetite Nanoparticles] results in increased expression of CD44 mRNA (PMID 26378955)
- [the compound co-treated with Magnetite Nanoparticles] results in increased expression of CD86 mRNA (PMID 26378955)
- [the compound co-treated with Magnetite Nanoparticles] results in increased expression of CDC42BPA mRNA (PMID 26378955)
- [the compound co-treated with Magnetite Nanoparticles] results in increased expression of CDO1 mRNA (PMID 26378955)
- [the compound co-treated with Magnetite Nanoparticles] results in increased expression of CEPT1 mRNA (PMID 26378955)
- [the compound co-treated with Magnetite Nanoparticles] results in increased expression of CFLAR mRNA (PMID 26378955)
- [the compound co-treated with Magnetite Nanoparticles] results in increased expression of CLEC7A mRNA (PMID 26378955)
- [the compound co-treated with Magnetite Nanoparticles] results in increased expression of CNOT7 mRNA (PMID 26378955)
- [the compound co-treated with Magnetite Nanoparticles] results in decreased expression of COL18A1 mRNA (PMID 26378955)
- [the compound co-treated with Magnetite Nanoparticles] results in decreased expression of COL3A1 mRNA (PMID 26378955)
- [the compound co-treated with Magnetite Nanoparticles] results in increased expression of COL5A1 mRNA (PMID 26378955)
- [the compound co-treated with Magnetite Nanoparticles] results in decreased expression of COX5B mRNA (PMID 26378955)
- [the compound co-treated with Magnetite Nanoparticles] results in increased expression of CPA4 mRNA (PMID 26378955)
- [the compound co-treated with Magnetite Nanoparticles] results in increased expression of CRIM1 mRNA (PMID 26378955)
- [the compound co-treated with Magnetite Nanoparticles] results in decreased expression of CSGALNACT1 mRNA (PMID 26378955)
- [the compound co-treated with Magnetite Nanoparticles] results in increased expression of CST3 mRNA (PMID 26378955)
- [the compound co-treated with Magnetite Nanoparticles] results in increased expression of CTSH mRNA (PMID 26378955)
- [the compound co-treated with Magnetite Nanoparticles] results in increased expression of CTSS mRNA (PMID 26378955)
- [the compound co-treated with Magnetite Nanoparticles] results in increased expression of CXCL10 mRNA (PMID 26378955)
- [the compound co-treated with Magnetite Nanoparticles] results in increased expression of CXCL11 mRNA (PMID 26378955)
- [the compound co-treated with Magnetite Nanoparticles] results in increased expression of CXCL13 mRNA (PMID 26378955)
- [the compound co-treated with Magnetite Nanoparticles] results in increased expression of CYB5R4 mRNA (PMID 26378955)
- [the compound co-treated with Magnetite Nanoparticles] results in increased expression of CYBB mRNA (PMID 26378955)
- [the compound co-treated with Magnetite Nanoparticles] results in increased expression of DDHD1 mRNA (PMID 26378955)
- [the compound co-treated with Magnetite Nanoparticles] results in decreased expression of DNAJC5B mRNA (PMID 26378955)
- [the compound co-treated with Magnetite Nanoparticles] results in decreased expression of DPYD mRNA (PMID 26378955)
- [the compound co-treated with Magnetite Nanoparticles] results in increased expression of DTX4 mRNA (PMID 26378955)
- [the compound co-treated with Magnetite Nanoparticles] results in decreased expression of EGFR mRNA (PMID 26378955)
- [the compound co-treated with Magnetite Nanoparticles] affects the expression of EGR1 mRNA (PMID 26378955)
- [the compound co-treated with Magnetite Nanoparticles] results in increased expression of ERAP1 mRNA (PMID 26378955)
- [the compound co-treated with Magnetite Nanoparticles] results in increased expression of ERBB4 mRNA (PMID 26378955)
- [the compound co-treated with Magnetite Nanoparticles] results in increased expression of ESCO2 mRNA (PMID 26378955)
- [the compound co-treated with Magnetite Nanoparticles] results in decreased expression of F13A1 mRNA (PMID 26378955)
- [the compound co-treated with Magnetite Nanoparticles] results in decreased expression of FABP4 mRNA (PMID 26378955)
- [the compound co-treated with Magnetite Nanoparticles] results in decreased expression of FBP1 mRNA (PMID 26378955)
- [the compound co-treated with Magnetite Nanoparticles] results in increased expression of FEZ1 mRNA (PMID 26378955)
- [the compound co-treated with Magnetite Nanoparticles] results in increased expression of FGD2 mRNA (PMID 26378955)
- [the compound co-treated with Magnetite Nanoparticles] results in decreased expression of FN1 mRNA (PMID 26378955)
- [the compound co-treated with Magnetite Nanoparticles] results in increased expression of FTH1 mRNA (PMID 26378955)
- [the compound co-treated with Magnetite Nanoparticles] results in decreased expression of FUS mRNA (PMID 26378955)
- [the compound co-treated with Magnetite Nanoparticles] results in decreased expression of FYN mRNA (PMID 26378955)
- [the compound co-treated with Magnetite Nanoparticles] results in decreased expression of FZD10 mRNA (PMID 26378955)
- [the compound co-treated with Magnetite Nanoparticles] results in increased expression of GALNT7 mRNA (PMID 26378955)
- [the compound co-treated with Magnetite Nanoparticles] results in increased expression of GCA mRNA (PMID 26378955)
- [the compound co-treated with Magnetite Nanoparticles] results in increased expression of GCLC mRNA (PMID 26378955)
- [the compound co-treated with Magnetite Nanoparticles] results in decreased expression of GGT1 mRNA (PMID 26378955)
- [the compound co-treated with Magnetite Nanoparticles] results in decreased expression of GIGYF2 mRNA (PMID 26378955)
- [the compound co-treated with Magnetite Nanoparticles] results in increased expression of GLG1 mRNA (PMID 26378955)
- [the compound co-treated with Magnetite Nanoparticles] results in decreased expression of GLI3 mRNA (PMID 26378955)
- [the compound co-treated with Magnetite Nanoparticles] results in increased expression of GLIPR1 mRNA (PMID 26378955)
- [the compound co-treated with Magnetite Nanoparticles] results in increased expression of GUCY1B1 mRNA (PMID 26378955)
- [the compound co-treated with Magnetite Nanoparticles] results in decreased expression of HDAC9 mRNA (PMID 26378955)
- [the compound co-treated with Magnetite Nanoparticles] results in increased expression of HECTD1 mRNA (PMID 26378955)
- [the compound co-treated with Magnetite Nanoparticles] results in decreased expression of HERPUD1 mRNA (PMID 26378955)
- [the compound co-treated with Magnetite Nanoparticles] results in decreased expression of HFE mRNA (PMID 26378955)
- [the compound co-treated with Magnetite Nanoparticles] results in increased expression of HIVEP3 mRNA (PMID 26378955)
- [the compound co-treated with Magnetite Nanoparticles] results in increased expression of HMOX1 mRNA (PMID 26378955)
- [the compound co-treated with Magnetite Nanoparticles] results in decreased expression of HNRNPH1 mRNA (PMID 26378955)
- [the compound co-treated with Magnetite Nanoparticles] results in decreased expression of HPD mRNA (PMID 26378955)
- [the compound co-treated with Magnetite Nanoparticles] results in increased expression of ICAM1 mRNA (PMID 26378955)
- [Magnetite Nanoparticles co-treated with the compound] results in decreased expression of ID1 mRNA (PMID 25522732)
- [Magnetite Nanoparticles co-treated with the compound] affects the expression of ID2 mRNA (PMID 25522732)
- [Magnetite Nanoparticles co-treated with the compound] results in decreased expression of ID3 mRNA (PMID 25522732)
- [Magnetite Nanoparticles co-treated with the compound] affects the expression of ID4 mRNA (PMID 25522732)
- [the compound co-treated with Magnetite Nanoparticles] results in increased expression of IFI16 mRNA (PMID 26378955)
- [the compound co-treated with Magnetite Nanoparticles] results in increased expression of IFI27 mRNA (PMID 26378955)
- [the compound co-treated with Magnetite Nanoparticles] results in increased expression of IFI6 mRNA (PMID 26378955)
- [the compound co-treated with Magnetite Nanoparticles] results in decreased expression of IGF1R mRNA (PMID 26378955)
- [the compound co-treated with Magnetite Nanoparticles] results in decreased expression of IGF2BP1 mRNA (PMID 26378955)
- [the compound co-treated with Magnetite Nanoparticles] results in decreased expression of IGFBP1 mRNA (PMID 26378955)
- [the compound co-treated with Magnetite Nanoparticles] results in increased expression of IGFBP3 mRNA (PMID 26378955)
- [the compound co-treated with Magnetite Nanoparticles] results in increased expression of IKZF1 mRNA (PMID 26378955)
- [the compound co-treated with Magnetite Nanoparticles] results in increased expression of IL1B mRNA (PMID 26378955)
- [the compound co-treated with Magnetite Nanoparticles] results in increased expression of IRF7 mRNA (PMID 26378955)
- [the compound co-treated with Magnetite Nanoparticles] results in increased expression of ISG20 mRNA (PMID 26378955)
- [the compound co-treated with Magnetite Nanoparticles] results in increased expression of ITGAM mRNA (PMID 26378955)
- [the compound co-treated with Magnetite Nanoparticles] results in increased expression of ITGAX mRNA (PMID 26378955)
- [the compound co-treated with Magnetite Nanoparticles] results in decreased expression of ITGB5 mRNA (PMID 26378955)
- [the compound co-treated with Magnetite Nanoparticles] results in increased expression of ITPR1 mRNA (PMID 26378955)
- [the compound co-treated with Magnetite Nanoparticles] results in decreased expression of JAG1 mRNA (PMID 26378955)
- [the compound co-treated with Magnetite Nanoparticles] results in increased expression of JAZF1 mRNA (PMID 26378955)
- [the compound co-treated with Magnetite Nanoparticles] results in decreased expression of KAT14 mRNA (PMID 26378955)
- [the compound co-treated with Magnetite Nanoparticles] results in increased expression of KDM4C mRNA (PMID 26378955)
- [the compound co-treated with Magnetite Nanoparticles] results in decreased expression of KIT mRNA (PMID 26378955)
- [the compound co-treated with Magnetite Nanoparticles] results in increased expression of KLF4 mRNA (PMID 26378955)
- [the compound co-treated with Magnetite Nanoparticles] results in increased expression of LFNG mRNA (PMID 26378955)
- [the compound co-treated with Magnetite Nanoparticles] results in increased expression of LHX2 mRNA (PMID 26378955)
- [the compound co-treated with Magnetite Nanoparticles] results in increased expression of LIG4 mRNA (PMID 26378955)
- [the compound co-treated with Magnetite Nanoparticles] results in increased expression of LMLN mRNA (PMID 26378955)
- [the compound co-treated with Magnetite Nanoparticles] results in increased expression of LY96 mRNA (PMID 26378955)
- [the compound co-treated with Magnetite Nanoparticles] results in increased expression of MAP3K2 mRNA (PMID 26378955)
- [the compound co-treated with Magnetite Nanoparticles] results in increased expression of MATR3 mRNA (PMID 26378955)
- [the compound co-treated with Magnetite Nanoparticles] results in increased expression of MGAT4A mRNA (PMID 26378955)
- [the compound co-treated with Magnetite Nanoparticles] results in decreased expression of MGAT5B mRNA (PMID 26378955)
- [the compound co-treated with Magnetite Nanoparticles] results in increased expression of MMP9 mRNA (PMID 26378955)
- [the compound co-treated with Magnetite Nanoparticles] results in increased expression of MT2A mRNA (PMID 26378955)
- [the compound co-treated with Magnetite Nanoparticles] results in increased expression of MTF1 mRNA (PMID 26378955)
- [the compound co-treated with Magnetite Nanoparticles] results in increased expression of MYB mRNA (PMID 26378955)
- [the compound co-treated with Magnetite Nanoparticles] results in increased expression of NAIP mRNA (PMID 26378955)
- [the compound co-treated with Magnetite Nanoparticles] results in increased expression of NEK2 mRNA (PMID 26378955)
- [the compound co-treated with Magnetite Nanoparticles] results in increased expression of NEK3 mRNA (PMID 26378955)
- [the compound co-treated with Magnetite Nanoparticles] results in increased expression of NFE2L2 mRNA (PMID 26378955)
- [the compound co-treated with Magnetite Nanoparticles] results in increased expression of NFX1 mRNA (PMID 26378955)

Compound: Succimer (MeSH D004113)
